A glycan

[Properties]
  Mass: 2061.9 (Asn)
  Composition: (Gal)2 (GlcNAc)4 (LFuc)3 (Man)3 (Asn)1

The glycan described above: (Gal)2 (GlcNAc)4 (LFuc)3 (Man)3 (Asn)1
KEGG glycan G11936

[Cross-references]
  CCSD
  GlyTouCan: G52880ZN
  JCGGDB: JCGG-STR029194
